Pathway figure: Possible role of the contact, complement, and coagulation system in the pathogenesis of HAE and possible therapeutic approaches
Paper: Status quo and future developments in the diagnosis and treatment of hereditary angioedema. Andreas Recke, et al. J Dtsch Dermatol Ges. 2025 Sep 04;23(12). PMC12697333, F1
Candidate Homo sapiens genes, from OCR of the figure and alias matching: PLG, DPP4, C1R, C1S, ACE, C2, C3, MASP1

Caption: Possible role of the contact, complement, and coagulation system in the pathogenesis of HAE and possible therapeutic approaches. The figure was created using data from the KEGG PATHWAY Database (https://www.kegg.jp/kegg/pathway.html) and other information.13, 51, 62 Target sites of inhibition by C1‐INH or therapeutic substances are shown in red. The figure also shows how variants in FXII, PLG, HMWK (synonymously named KNG1), and ANGPT1, which are present in HAE‐nC1‐INH, are classified in the signaling cascade. Further variants that are present in HAE‐nC1‐INH are found in heparan sulfate‐glucosamine 3‐sulfotransferase 6 (HS3ST6) and myoferlin (MYOF), which are not shown here. The illustration was created using the Adobe InDesign program. Abbr.: ACE, angiotensin converting enzyme; ANGPT1, angiopoietin 1; Arg, arginine; BK, bradykinin; C, complement component; C1‐INH, C1 inhibitor; des‐ARG‐BK, des‐arginine‐bradykinin; DPP‐4, dipeptidyl peptidase‐4; FXII, coagulation factor XII; HAE, hereditary angioedema; HAE‐nC1‐INH, HAE‐associated with normal C1‐INH concentration and function; HMWK, high molecular weight kininogen; HSP90, heat shock protein 90; KNG1, kininogen 1; MASP, mannose‐binding lectin‐associated serine protease; PLG, plasminogen; Tie2, tyrosine kinase with immunoglobulin‐like loops and epidermal growth factor homology domains 2; tPA, tissue‐type plasminogen activator; UNK, unknown; VEGF, vascular endothelial growth factor; VEGFR, VEGF receptor
